# VSIR
Organism: Homo sapiens
Protein name: V-type immunoglobulin domain-containing suppressor of T-cell activation

Receptors in cell-cell communication lists:
- IGSF11 (Immunoglobulin superfamily member 11): listed by CellChatDB (via LIANA), CellChatDB v2, Cellinker (via LIANA), NicheNet v2, OmniPath ligrecextra; VISTA signalling; cell-cell contact; KEGG: hsa04514; PMID 32589946
- VSIG8 (V-set and immunoglobulin domain-containing protein 8): listed by Cellinker (via LIANA), NicheNet v2
- SELPLG (P-selectin glycoprotein ligand 1): listed by ConnectomeDB2025; PMID 31645726